Pathway figure: MCD genes and cytoskeletal regulatory pathways
Paper: Neuronal migration disorders : Focus on the cytoskeleton and epilepsy. Melissa A. Stouffer, et al. Neurobiol Dis. 2016 Aug;92(Pt A):18-45. PMC6508100, F2
Text mining of the figure suggests these Homo sapiens genes: CDK5, DAB1, NDEL1, MAP2, MAP1B, DCX, RHO, KIF2A, KIF5C, EML1, RAPGEF2, VLDLR

Caption: Schematic representation of proteins regulating MTs and actin in a migrating post-mitotic neuron. In general, MT regulating proteins are shown in green, and actin regulating proteins are shown in orange. Disruption of cytoskeletal proteins and their regulatory pathways leads to various consequences. Mutations in MAPs (Dcx, Dclk, Tau, Map2, Map1b), which stabilize MTs, can impair polarization, formation of the leading process, neurite outgrowth and/or lead to excessive branching that hinders migration. Lis1/Ndel1/dynein are required for nuclear movement during migration. Molecular motors, such as dynein and kinesins, serve important roles in migration by transporting cargo in opposite directions along MTs, or by transporting MTs themselves. Mutations in components of the reelin pathway lead to impaired migration, interactions with RG cells and final positioning of neurons via impaired regulation of cytoskeletal dynamics. Actin plays complex roles in the growth cone and trailing processes of migrating neurons, with mutations in regulatory pathways leading to overmigration or migration arrest, which may be consequential to progenitor defects observed in various rodent models.
